Regulated entity: CACNB1
Type: protein
Organism: Homo sapiens
Identifier: Q02641
Protein name: Voltage-dependent L-type calcium channel subunit beta-1

Curated causal relations that act on it:
1. ERK1/2 (protein family: MAPK3, MAPK1) up-regulates the activity of CACNB1 by phosphorylation at Ser348 (IVYIKITsPKVLQRL), Ser161 (CEVGFIPsPVKLDSL).
  Evidence (PMID 16406008; Chlorocebus aethiops, COS-7 cell): Thus, Ser-447 on Ca(v)2.2 and Ser-161 and Ser-348 of Ca(v)beta1b appear to be both necessary and sufficient for ERK-dependent modulation of these channels. Together, our data strongly suggest that modulation of neuronal N-type VDCCs by ERK involves phosphorylation of Ca(v)2.2alpha1 and to a lesser extent possibly also Ca(v)beta subunits. On the basis of the evidence presented here, it is therefore suggested that ERK-dependent up-regulation of Cav2.2 channels is primarily mediated by phosphorylation of Ser-447 on the I–II loop of Cav2.2 and possibly also the two SP sites conserved on Cavβs.